Pathway figure: Model for PIKfyve enzymatic activities, their regulation by hVac14, and intracellular roles of phosphorylated products
Paper: A Mammalian Ortholog of Saccharomyces cerevisiae Vac14 That Associates with and Up-Regulates PIKfyve Phosphoinositide 5-Kinase Activity . Diego Sbrissa, et al. Mol Cell Biol. 2004 Dec;24(23):10437-10447. PMC529046, FIG. 10
Automatic matches of the figure's words to Homo sapiens gene names (unchecked): ACTB, ACTA2, SLC2A4, PIKFYVE, ACTG2, ACTA1, RABEPK, ACTC1, ACTG1

Caption: Model for PIKfyve enzymatic activities, their regulation by hVac14, and intracellular roles of phosphorylated products. PIKfyve is a dual-specificity enzyme that synthesizes PtdIns(3,5)P2 or PtdIns(5)P in a cellular context (, ) and phosphorylates protein substrates in vitro, including itself (, ). PIKfyve-phosphorylated products likely control distinct intracellular functions. PIKfyve-catalyzed synthesis of PtdIns(3,5)P2, positively regulated by physically associated hVac14, controls MVB size, MVB morphology, and traffic of fluid-phase markers at later stages of the endocytic pathway ( and this study). hVac14's regulatory role in PIKfyve-catalyzed synthesis of PtdIns(5)P is confirmed only in vitro (this study). A possible role for PIKfyve-directed PtdIns(5)P synthesis in actin remodeling and GLUT4 dynamics has been suggested (). PIKfyve-directed phosphorylation of the kelch β-propeller transport factor p40, a Rab9 effector that controls late endosome-to-TGN transport, is documented in vitro (), and no direct evidence is presently available for the role of PIKfyve activity in this transport step. Possible activation of PIKfyve protein kinase by hVac14 has not been examined.
